Text mining of the figure suggests these Homo sapiens genes: MFN1, MFN2, MFF, PINK1, LRRK2

Caption: Regulatory factors of mitochondrial dynamics, associated with Alzheimer’s disease (AD) and Parkinson’s disease (PD). In AD (red arrows), beta-amyloid (Aβ) aggregation decreases PGC-1α level and thus, biogenesis of mitochondria. Aβ aggregation leads to inhibited fusion of mitochondria is inhibited through interaction of appoptosin with Mfn1/2. On the contrary, Aβ aggregation causes increased mitochondrial fission and fragmentation by elevating Drp1 and Fis1 levels. PD (blue arrows, blue asterisks) is associated with accumulation of α-synuclein and genetic forms of PD are often linked to disruptions in PINK1/PARKIN signaling pathway. PINK1 overexpression inhibits Drp1-mediated fission, while PINK1 knockdown increases mitochondrial fragmentation. Additionally, LRRK2, a genetic factor of the dominant form of PD, phosphorylates Drp1, which promotes its translocation to mitochondria and fission. LRRK2 also leads to decreased level of fusion-associated protein Opa1. Another factor of familial PD, DJ1, causes increased fragmentation of mitochondria
Paper: Mitochondrial Dynamics in Brain Cells During Normal and Pathological Aging. Vladimir S. Sukhorukov, et al. Int J Mol Sci. 2024 Dec;25(23). PMC11641149, F1
Pathway figure: Regulatory factors of mitochondrial dynamics, associated with Alzheimer’s disease (AD) and Parkinson’s disease (PD)
